9,10-Dimethyl-1,2-benzanthracene (part 2 of 3)
Rattus norvegicus, Comparative Toxicogenomics Database, MeSH D015127

- [9,10-Dimethyl-1,2-benzanthracene co-treated with Tartrazine] results in increased expression of MUC1 protein (PMID 34972512)
- [9,10-Dimethyl-1,2-benzanthracene co-treated with Isoflavones] results in increased expression of MYH9 protein (PMID 22248470)
- betulin inhibits the reaction [9,10-Dimethyl-1,2-benzanthracene results in decreased expression of NFE2L2 protein] (PMID 33759307)
- tangeretin inhibits the reaction [9,10-Dimethyl-1,2-benzanthracene results in decreased expression of NFE2L2 mRNA] (PMID 24995432)
- tangeretin inhibits the reaction [9,10-Dimethyl-1,2-benzanthracene results in decreased expression of NFE2L2 protein] (PMID 24995432)
- citronellol inhibits the reaction [9,10-Dimethyl-1,2-benzanthracene results in increased expression of NFKBIA mRNA] (PMID 31926054)
- citronellol inhibits the reaction [9,10-Dimethyl-1,2-benzanthracene results in increased expression of NOS2 protein] (PMID 31926054)
- [Maxepa co-treated with Calcitriol] inhibits the reaction [9,10-Dimethyl-1,2-benzanthracene results in increased expression of NOS2 mRNA] (PMID 20599847)
- tangeretin inhibits the reaction [9,10-Dimethyl-1,2-benzanthracene results in increased expression of NOS2 protein] (PMID 24995432)
- 1,2-Dihydroxybenzene-3,5-Disulfonic Acid Disodium Salt inhibits the reaction [9,10-Dimethyl-1,2-benzanthracene results in increased expression of NOTCH1 protein] (PMID 39214269)
- Doxorubicin inhibits the reaction [9,10-Dimethyl-1,2-benzanthracene results in increased expression of NOTCH1 protein] (PMID 39214269)
- Doxorubicin promotes the reaction [1,2-Dihydroxybenzene-3,5-Disulfonic Acid Disodium Salt inhibits the reaction [9,10-Dimethyl-1,2-benzanthracene results in increased expression of NOTCH1 protein]] (PMID 39214269)
- acetylsalicylic acid lysinate promotes the reaction [9,10-Dimethyl-1,2-benzanthracene results in increased activity of NQO1 protein] (PMID 18678235)
- tangeretin inhibits the reaction [9,10-Dimethyl-1,2-benzanthracene results in decreased expression of NQO1 mRNA] (PMID 24995432)
- tangeretin inhibits the reaction [9,10-Dimethyl-1,2-benzanthracene results in decreased expression of NQO1 protein] (PMID 24995432)
- [9,10-Dimethyl-1,2-benzanthracene co-treated with Isoflavones] results in increased expression of OLFML3 protein (PMID 22248470)
- [9,10-Dimethyl-1,2-benzanthracene co-treated with Isoflavones] results in increased expression of PABPC1 protein (PMID 22248470)
- 9,10-Dimethyl-1,2-benzanthracene promotes the reaction [Estradiol results in increased expression of PCNA mRNA] (PMID 26945725)
- Plant Preparations inhibits the reaction [9,10-Dimethyl-1,2-benzanthracene promotes the reaction [Estradiol results in increased expression of PCNA mRNA]] (PMID 26945725)
- Taurine inhibits the reaction [9,10-Dimethyl-1,2-benzanthracene results in increased expression of PCNA protein] (PMID 27091720)
- [9,10-Dimethyl-1,2-benzanthracene co-treated with Isoflavones] results in increased expression of PDIA3 protein (PMID 22248470)
- 9,10-Dimethyl-1,2-benzanthracene results in increased mutagenesis of and results in decreased activity of PIGA protein (PMID 19965957)
- Ghee inhibits the reaction [9,10-Dimethyl-1,2-benzanthracene results in increased expression of PRKCA mRNA] (PMID 21088903)
- [9,10-Dimethyl-1,2-benzanthracene co-treated with Estradiol] results in increased secretion of PRL protein (PMID 3141044)
- [Estradiol co-treated with Progesterone co-treated with Hydrocortisone co-treated with PRL protein] affects the metabolism of 9,10-Dimethyl-1,2-benzanthracene (PMID 8674863)
- PRL protein results in increased metabolism of 9,10-Dimethyl-1,2-benzanthracene (PMID 8674863)
- citronellol inhibits the reaction [9,10-Dimethyl-1,2-benzanthracene results in increased expression of PTGS2 protein] (PMID 31926054)
- [Estradiol co-treated with 9,10-Dimethyl-1,2-benzanthracene] results in increased expression of PTGS2 protein (PMID 16891317)
- Ghee inhibits the reaction [9,10-Dimethyl-1,2-benzanthracene results in increased expression of PTGS2 mRNA] (PMID 21623034)
- Resveratrol inhibits the reaction [9,10-Dimethyl-1,2-benzanthracene results in increased expression of PTGS2 protein] (PMID 12208745)
- tangeretin inhibits the reaction [9,10-Dimethyl-1,2-benzanthracene results in increased expression of PTGS2 protein] (PMID 24995432)
- citronellol inhibits the reaction [9,10-Dimethyl-1,2-benzanthracene results in increased expression of RELA protein] (PMID 31926054)
- tangeretin inhibits the reaction [9,10-Dimethyl-1,2-benzanthracene results in increased expression of RELA mRNA] (PMID 24995432)
- tangeretin inhibits the reaction [9,10-Dimethyl-1,2-benzanthracene results in increased expression of RELA protein] (PMID 24995432)
- [9,10-Dimethyl-1,2-benzanthracene co-treated with Isoflavones] results in increased expression of S100A8 protein (PMID 22248470)
- brucine inhibits the reaction [9,10-Dimethyl-1,2-benzanthracene results in decreased activity of SOD1 protein] (PMID 30027798)
- [9,10-Dimethyl-1,2-benzanthracene co-treated with Isoflavones] results in increased expression of TAGLN protein (PMID 22248470)
- [9,10-Dimethyl-1,2-benzanthracene co-treated with Raloxifene Hydrochloride co-treated with Fluoxetine] affects the expression of TIMP1 protein (PMID 31332895)
- [9,10-Dimethyl-1,2-benzanthracene results in increased methylation of TMEM37 promoter] which results in decreased expression of TMEM37 mRNA (PMID 21489049, 21489049)
- [9,10-Dimethyl-1,2-benzanthracene co-treated with Isoflavones] results in increased expression of TMPO protein (PMID 22248470)
- citronellol inhibits the reaction [9,10-Dimethyl-1,2-benzanthracene results in increased expression of TNF protein] (PMID 31926054)
- tangeretin inhibits the reaction [9,10-Dimethyl-1,2-benzanthracene results in increased expression of TNF mRNA] (PMID 24995432)
- tangeretin inhibits the reaction [9,10-Dimethyl-1,2-benzanthracene results in increased expression of TNF protein] (PMID 24995432)
- 1,2-Dihydroxybenzene-3,5-Disulfonic Acid Disodium Salt inhibits the reaction [9,10-Dimethyl-1,2-benzanthracene results in decreased expression of TP53 protein] (PMID 39214269)
- 1,2-Dihydroxybenzene-3,5-Disulfonic Acid Disodium Salt promotes the reaction [Doxorubicin inhibits the reaction [9,10-Dimethyl-1,2-benzanthracene results in decreased expression of TP53 protein]] (PMID 39214269)
- Doxorubicin inhibits the reaction [9,10-Dimethyl-1,2-benzanthracene results in decreased expression of TP53 protein] (PMID 39214269)
- Doxorubicin promotes the reaction [1,2-Dihydroxybenzene-3,5-Disulfonic Acid Disodium Salt inhibits the reaction [9,10-Dimethyl-1,2-benzanthracene results in decreased expression of TP53 protein]] (PMID 39214269)
- [Ruthenium binds to Phloretin] inhibits the reaction [9,10-Dimethyl-1,2-benzanthracene results in decreased expression of TP53 protein] (PMID 34896434)
- Taurine inhibits the reaction [9,10-Dimethyl-1,2-benzanthracene results in decreased expression of TRP53 mRNA] (PMID 30101532)
- Taurine inhibits the reaction [9,10-Dimethyl-1,2-benzanthracene results in decreased expression of TRP53 protein] (PMID 30101532)
- 9,10-Dimethyl-1,2-benzanthracene inhibits the reaction [PK 11195 binds to TSPO protein] (PMID 21037200)
- [9,10-Dimethyl-1,2-benzanthracene co-treated with Isoflavones] results in increased expression of TUBB4B protein (PMID 22248470)
- [9,10-Dimethyl-1,2-benzanthracene co-treated with Isoflavones] results in increased expression of VCP protein (PMID 22248470)
- [9,10-Dimethyl-1,2-benzanthracene co-treated with Raloxifene Hydrochloride co-treated with Fluoxetine] affects the expression of VEGFA protein (PMID 31332895)
- [9,10-Dimethyl-1,2-benzanthracene co-treated with Isoflavones] results in increased expression of WDR1 protein (PMID 22248470)

Effects on cell and tissue processes:
- 9,10-Dimethyl-1,2-benzanthracene results in decreased alkaline phosphatase activity, in Liver (PMID 33063951)
- 9,10-Dimethyl-1,2-benzanthracene results in increased alkaline phosphatase activity, in Serum (PMID 33063951)
- Vitamin K inhibits the reaction [9,10-Dimethyl-1,2-benzanthracene results in decreased alkaline phosphatase activity], in Liver (PMID 33063951)
- Vitamin K inhibits the reaction [9,10-Dimethyl-1,2-benzanthracene results in increased alkaline phosphatase activity], in Serum (PMID 33063951)
- 9,10-Dimethyl-1,2-benzanthracene results in increased apoptotic DNA fragmentation, in Kidney (PMID 24995432)
- tangeretin inhibits the reaction [9,10-Dimethyl-1,2-benzanthracene results in increased apoptotic DNA fragmentation], in Kidney (PMID 24995432)
- [9,10-Dimethyl-1,2-benzanthracene co-treated with Fluoxetine] affects apoptotic process, in Breast (PMID 31332895)
- [9,10-Dimethyl-1,2-benzanthracene co-treated with Raloxifene Hydrochloride] affects apoptotic process, in Breast (PMID 31332895)
- [9,10-Dimethyl-1,2-benzanthracene co-treated with Raloxifene Hydrochloride co-treated with Fluoxetine] affects apoptotic process, in Breast (PMID 31332895)
- 9,10-Dimethyl-1,2-benzanthracene results in decreased apoptotic process, in Breast (PMID 34896434)
- [Ruthenium binds to Phloretin] inhibits the reaction [9,10-Dimethyl-1,2-benzanthracene results in decreased apoptotic process], in Breast (PMID 34896434)
- 9,10-Dimethyl-1,2-benzanthracene results in decreased ATP hydrolysis activity, in Erythrocytes (PMID 27091720)
- Taurine inhibits the reaction [9,10-Dimethyl-1,2-benzanthracene results in decreased ATP hydrolysis activity], in Erythrocytes (PMID 27091720)
- 1,2-Dihydroxybenzene-3,5-Disulfonic Acid Disodium Salt inhibits the reaction [9,10-Dimethyl-1,2-benzanthracene results in increased cell population proliferation], in Mammary Glands, Animal, Epithelial Cells (PMID 39214269)
- 9,10-Dimethyl-1,2-benzanthracene results in increased cell population proliferation, in Breast (PMID 27091720)
- 9,10-Dimethyl-1,2-benzanthracene results in increased cell population proliferation, in Mammary Glands, Animal, Epithelial Cells (PMID 39214269)
- [Doxorubicin co-treated with 1,2-Dihydroxybenzene-3,5-Disulfonic Acid Disodium Salt] inhibits the reaction [9,10-Dimethyl-1,2-benzanthracene results in increased cell population proliferation], in Mammary Glands, Animal, Epithelial Cells (PMID 39214269)
- Doxorubicin inhibits the reaction [9,10-Dimethyl-1,2-benzanthracene results in increased cell population proliferation], in Mammary Glands, Animal, Epithelial Cells (PMID 39214269)
- 9,10-Dimethyl-1,2-benzanthracene affects cell redox homeostasis, in Mammary Glands, Animal (PMID 30027798)
- brucine inhibits the reaction [9,10-Dimethyl-1,2-benzanthracene affects cell redox homeostasis], in Mammary Glands, Animal (PMID 30027798)
- 9,10-Dimethyl-1,2-benzanthracene results in increased cellular lipid catabolic process, in Kidney (PMID 24995432)
- tangeretin inhibits the reaction [9,10-Dimethyl-1,2-benzanthracene results in increased cellular lipid catabolic process], in Kidney (PMID 24995432)
- 9,10-Dimethyl-1,2-benzanthracene results in increased cellular response to DNA damage stimulus, in Ovary (PMID 25448685)
- 9,10-Dimethyl-1,2-benzanthracene results in increased collagen fibril organization, in Mammary Glands, Animal (PMID 39214269)
- [Doxorubicin co-treated with 1,2-Dihydroxybenzene-3,5-Disulfonic Acid Disodium Salt] inhibits the reaction [9,10-Dimethyl-1,2-benzanthracene results in increased collagen fibril organization], in Mammary Glands, Animal (PMID 39214269)
- Doxorubicin inhibits the reaction [9,10-Dimethyl-1,2-benzanthracene results in increased collagen fibril organization], in Mammary Glands, Animal (PMID 39214269)
- [9,10-Dimethyl-1,2-benzanthracene co-treated with 1,2-Dihydroxybenzene-3,5-Disulfonic Acid Disodium Salt] inhibits the reaction [Doxorubicin results in increased creatine kinase activity], in Serum (PMID 39214269)
- [9,10-Dimethyl-1,2-benzanthracene co-treated with 1,2-Dihydroxybenzene-3,5-Disulfonic Acid Disodium Salt] results in increased creatine kinase activity, in Serum (PMID 39214269)
- [9,10-Dimethyl-1,2-benzanthracene co-treated with Doxorubicin] results in increased creatine kinase activity, in Serum (PMID 39214269)
- 9,10-Dimethyl-1,2-benzanthracene affects creatinine metabolic process, in Plasma (PMID 32623939)
- [9,10-Dimethyl-1,2-benzanthracene affects creatinine metabolic process] which results in increased abundance of Creatinine, in Plasma (PMID 32623939)
- 9,10-Dimethyl-1,2-benzanthracene results in increased cytochrome biosynthetic process, in Liver, Microsomes (PMID 30027798)
- 9,10-Dimethyl-1,2-benzanthracene results in increased cytochrome biosynthetic process, in Mammary Glands, Animal (PMID 30027798)
- brucine inhibits the reaction [9,10-Dimethyl-1,2-benzanthracene results in increased cytochrome biosynthetic process], in Liver, Microsomes (PMID 30027798)
- brucine inhibits the reaction [9,10-Dimethyl-1,2-benzanthracene results in increased cytochrome biosynthetic process], in Mammary Glands, Animal (PMID 30027798)
- [[1,2-Dihydroxybenzene-3,5-Disulfonic Acid Disodium Salt co-treated with 9,10-Dimethyl-1,2-benzanthracene] results in increased detection of oxidative stress] which results in increased abundance of 4-hydroxy-2-nonenal, in Heart (PMID 39214269)
- 1,2-Dihydroxybenzene-3,5-Disulfonic Acid Disodium Salt inhibits the reaction [[9,10-Dimethyl-1,2-benzanthracene results in increased detection of oxidative stress] which results in decreased abundance of Glutathione], in Mammary Glands, Animal (PMID 39214269)
- 1,2-Dihydroxybenzene-3,5-Disulfonic Acid Disodium Salt inhibits the reaction [[9,10-Dimethyl-1,2-benzanthracene results in increased detection of oxidative stress] which results in increased abundance of 4-hydroxy-2-nonenal], in Mammary Glands, Animal (PMID 39214269)
- 1,2-Dihydroxybenzene-3,5-Disulfonic Acid Disodium Salt inhibits the reaction [[9,10-Dimethyl-1,2-benzanthracene results in increased detection of oxidative stress] which results in increased abundance of Malondialdehyde], in Mammary Glands, Animal (PMID 39214269)
- 1,2-Dihydroxybenzene-3,5-Disulfonic Acid Disodium Salt inhibits the reaction [[9,10-Dimethyl-1,2-benzanthracene results in increased detection of oxidative stress] which results in increased abundance of Reactive Oxygen Species], in Mammary Glands, Animal (PMID 39214269)
- 1,2-Dihydroxybenzene-3,5-Disulfonic Acid Disodium Salt promotes the reaction [Doxorubicin inhibits the reaction [[9,10-Dimethyl-1,2-benzanthracene results in increased detection of oxidative stress] which results in decreased abundance of Glutathione]], in Mammary Glands, Animal (PMID 39214269)
- 1,2-Dihydroxybenzene-3,5-Disulfonic Acid Disodium Salt promotes the reaction [Doxorubicin inhibits the reaction [[9,10-Dimethyl-1,2-benzanthracene results in increased detection of oxidative stress] which results in increased abundance of 4-hydroxy-2-nonenal]], in Mammary Glands, Animal (PMID 39214269)
- 1,2-Dihydroxybenzene-3,5-Disulfonic Acid Disodium Salt promotes the reaction [Doxorubicin inhibits the reaction [[9,10-Dimethyl-1,2-benzanthracene results in increased detection of oxidative stress] which results in increased abundance of Malondialdehyde]], in Mammary Glands, Animal (PMID 39214269)
- 1,2-Dihydroxybenzene-3,5-Disulfonic Acid Disodium Salt promotes the reaction [Doxorubicin inhibits the reaction [[9,10-Dimethyl-1,2-benzanthracene results in increased detection of oxidative stress] which results in increased abundance of Reactive Oxygen Species]], in Mammary Glands, Animal (PMID 39214269)
- [9,10-Dimethyl-1,2-benzanthracene co-treated with 1,2-Dihydroxybenzene-3,5-Disulfonic Acid Disodium Salt] inhibits the reaction [[Doxorubicin results in increased detection of oxidative stress] which results in decreased abundance of Glutathione], in Heart (PMID 39214269)
- [9,10-Dimethyl-1,2-benzanthracene co-treated with 1,2-Dihydroxybenzene-3,5-Disulfonic Acid Disodium Salt] inhibits the reaction [[Doxorubicin results in increased detection of oxidative stress] which results in increased abundance of 4-hydroxy-2-nonenal], in Heart (PMID 39214269)
- [9,10-Dimethyl-1,2-benzanthracene co-treated with 1,2-Dihydroxybenzene-3,5-Disulfonic Acid Disodium Salt] inhibits the reaction [[Doxorubicin results in increased detection of oxidative stress] which results in increased abundance of Malondialdehyde], in Heart (PMID 39214269)
- [9,10-Dimethyl-1,2-benzanthracene co-treated with 1,2-Dihydroxybenzene-3,5-Disulfonic Acid Disodium Salt] inhibits the reaction [[Doxorubicin results in increased detection of oxidative stress] which results in increased abundance of Reactive Oxygen Species], in Heart (PMID 39214269)
- [9,10-Dimethyl-1,2-benzanthracene co-treated with 1,2-Dihydroxybenzene-3,5-Disulfonic Acid Disodium Salt] results in increased detection of oxidative stress, in Heart (PMID 39214269)
- [[9,10-Dimethyl-1,2-benzanthracene co-treated with 1,2-Dihydroxybenzene-3,5-Disulfonic Acid Disodium Salt] results in increased detection of oxidative stress] which results in decreased abundance of Glutathione, in Heart (PMID 39214269)
- [[9,10-Dimethyl-1,2-benzanthracene co-treated with 1,2-Dihydroxybenzene-3,5-Disulfonic Acid Disodium Salt] results in increased detection of oxidative stress] which results in increased abundance of Malondialdehyde, in Heart (PMID 39214269)
- [[9,10-Dimethyl-1,2-benzanthracene co-treated with 1,2-Dihydroxybenzene-3,5-Disulfonic Acid Disodium Salt] results in increased detection of oxidative stress] which results in increased abundance of Reactive Oxygen Species, in Heart (PMID 39214269)
- [9,10-Dimethyl-1,2-benzanthracene co-treated with Doxorubicin] results in increased detection of oxidative stress, in Heart (PMID 39214269)
- [[9,10-Dimethyl-1,2-benzanthracene co-treated with Doxorubicin] results in increased detection of oxidative stress] which results in decreased abundance of Glutathione, in Heart (PMID 39214269)
- [[9,10-Dimethyl-1,2-benzanthracene co-treated with Doxorubicin] results in increased detection of oxidative stress] which results in increased abundance of Malondialdehyde, in Heart (PMID 39214269)
- 9,10-Dimethyl-1,2-benzanthracene results in increased detection of oxidative stress, in Mammary Glands, Animal (PMID 39214269)
- [9,10-Dimethyl-1,2-benzanthracene results in increased detection of oxidative stress] which results in decreased abundance of Glutathione, in Mammary Glands, Animal (PMID 39214269)
- [9,10-Dimethyl-1,2-benzanthracene results in increased detection of oxidative stress] which results in increased abundance of 4-hydroxy-2-nonenal, in Mammary Glands, Animal (PMID 39214269)
- [9,10-Dimethyl-1,2-benzanthracene results in increased detection of oxidative stress] which results in increased abundance of Malondialdehyde, in Mammary Glands, Animal (PMID 39214269)
- [9,10-Dimethyl-1,2-benzanthracene results in increased detection of oxidative stress] which results in increased abundance of Reactive Oxygen Species, in Mammary Glands, Animal (PMID 39214269)
- [[Doxorubicin co-treated with 9,10-Dimethyl-1,2-benzanthracene] results in increased detection of oxidative stress] which results in increased abundance of 4-hydroxy-2-nonenal, in Heart (PMID 39214269)
- Doxorubicin inhibits the reaction [[9,10-Dimethyl-1,2-benzanthracene results in increased detection of oxidative stress] which results in decreased abundance of Glutathione], in Mammary Glands, Animal (PMID 39214269)
- Doxorubicin inhibits the reaction [[9,10-Dimethyl-1,2-benzanthracene results in increased detection of oxidative stress] which results in increased abundance of 4-hydroxy-2-nonenal], in Mammary Glands, Animal (PMID 39214269)
- Doxorubicin inhibits the reaction [[9,10-Dimethyl-1,2-benzanthracene results in increased detection of oxidative stress] which results in increased abundance of Malondialdehyde], in Mammary Glands, Animal (PMID 39214269)
- Doxorubicin inhibits the reaction [[9,10-Dimethyl-1,2-benzanthracene results in increased detection of oxidative stress] which results in increased abundance of Reactive Oxygen Species], in Mammary Glands, Animal (PMID 39214269)
- Doxorubicin promotes the reaction [1,2-Dihydroxybenzene-3,5-Disulfonic Acid Disodium Salt inhibits the reaction [[9,10-Dimethyl-1,2-benzanthracene results in increased detection of oxidative stress] which results in decreased abundance of Glutathione]], in Mammary Glands, Animal (PMID 39214269)
- Doxorubicin promotes the reaction [1,2-Dihydroxybenzene-3,5-Disulfonic Acid Disodium Salt inhibits the reaction [[9,10-Dimethyl-1,2-benzanthracene results in increased detection of oxidative stress] which results in increased abundance of Malondialdehyde]], in Mammary Glands, Animal (PMID 39214269)
- 9,10-Dimethyl-1,2-benzanthracene results in decreased D-glutamyltransferase activity, in Liver (PMID 33063951)
- 9,10-Dimethyl-1,2-benzanthracene results in increased D-glutamyltransferase activity, in Serum (PMID 33063951)
- Vitamin K inhibits the reaction [9,10-Dimethyl-1,2-benzanthracene results in decreased D-glutamyltransferase activity], in Liver (PMID 33063951)
- Vitamin K inhibits the reaction [9,10-Dimethyl-1,2-benzanthracene results in increased D-glutamyltransferase activity], in Serum (PMID 33063951)
- 9,10-Dimethyl-1,2-benzanthracene results in decreased gap junction channel activity, in Liver, Epithelial Cells, Cell Line (PMID 36863560)
- Chir 99021 promotes the reaction [9,10-Dimethyl-1,2-benzanthracene results in decreased gap junction channel activity], in Liver, Epithelial Cells, Cell Line (PMID 36863560)
- Dactinomycin promotes the reaction [9,10-Dimethyl-1,2-benzanthracene results in decreased gap junction channel activity], in Liver, Epithelial Cells, Cell Line (PMID 36863560)
- pyrazolanthrone inhibits the reaction [9,10-Dimethyl-1,2-benzanthracene results in decreased gap junction channel activity], in Liver, Epithelial Cells, Cell Line (PMID 36863560)
- 9,10-Dimethyl-1,2-benzanthracene results in decreased glucuronosyltransferase activity, in Breast (PMID 27091720)
- Taurine inhibits the reaction [9,10-Dimethyl-1,2-benzanthracene results in decreased glucuronosyltransferase activity], in Breast (PMID 27091720)
- 9,10-Dimethyl-1,2-benzanthracene results in decreased glutathione biosynthetic process, in Kidney (PMID 24995432)
- 9,10-Dimethyl-1,2-benzanthracene results in decreased glutathione biosynthetic process (PMID 25744308)
- allyl isothiocyanate inhibits the reaction [9,10-Dimethyl-1,2-benzanthracene results in decreased glutathione biosynthetic process] (PMID 25744308)
- tangeretin inhibits the reaction [9,10-Dimethyl-1,2-benzanthracene results in decreased glutathione biosynthetic process], in Kidney (PMID 24995432)
- 9,10-Dimethyl-1,2-benzanthracene affects glutathione metabolic process, in Plasma (PMID 31476248, 33759307)
- 9,10-Dimethyl-1,2-benzanthracene affects glutathione metabolic process, in Liver (PMID 18678235, 32623939, 33063951)
- 9,10-Dimethyl-1,2-benzanthracene affects glutathione metabolic process, in Mammary Glands, Animal (PMID 31476248, 33759307)
- 9,10-Dimethyl-1,2-benzanthracene affects glutathione metabolic process, in Serum (PMID 33063951)
- 9,10-Dimethyl-1,2-benzanthracene affects glutathione metabolic process, in Breast (PMID 34896434)
- 9,10-Dimethyl-1,2-benzanthracene affects glutathione metabolic process, in Kidney (PMID 32623939)
- [9,10-Dimethyl-1,2-benzanthracene affects glutathione metabolic process] which results in decreased abundance of Glutathione, in Plasma (PMID 31476248, 33759307)
- [9,10-Dimethyl-1,2-benzanthracene affects glutathione metabolic process] which results in decreased abundance of Glutathione, in Liver (PMID 32623939, 33063951)
- [9,10-Dimethyl-1,2-benzanthracene affects glutathione metabolic process] which results in decreased abundance of Glutathione, in Mammary Glands, Animal (PMID 31476248, 33759307)
- [9,10-Dimethyl-1,2-benzanthracene affects glutathione metabolic process] which results in decreased abundance of Glutathione, in Serum (PMID 33063951)
